# microRNA 31
KEGG ortholog K17183
Symbol: MIR31

## Pathways
* MicroRNAs in cancer (map05206)

## Functional classification
* KEGG Orthology (KO) > Brite Hierarchies > Protein families: signaling and cellular processes > Exosome
* KEGG Orthology (KO) > Brite Hierarchies > RNA family > Non-coding RNAs
* Exosome > Exosomal RNA > Exosomal RNA of melanoma cells
* Non-coding RNAs > Other eukaryotic RNA > Micro RNA

## Genes in model organisms
* Homo sapiens (human): MIR31
* Mus musculus (house mouse): Mir31
* Drosophila melanogaster (fruit fly): mir-31b, mir-31a
* Rattus norvegicus (rat): Mir31
* Danio rerio (zebrafish): dre-mir-31

## References
* Nosho K et al. Association of microRNA-31 with BRAF mutation, colorectal cancer survival and serrated pathway. Carcinogenesis 35:776-83 (2014) doi:10.1093/carcin/bgt374
